Organism: Homo sapiens

Complexes listed under this subunit:
- Collagen type XIX trimer: [this subunit] [ComplexPortal; PMID 17876790, 14755292, 1916105]

Subunit: COL19A1